HNRNPAB: innate immunity interactions
Curated in InnateDB. Organism: Homo sapiens.

EZH2 interacts with HNRNPAB (physical association). anti bait coimmunoprecipitation, epithelial cell, prostate gland, PMID 24457600; affinity chromatography technology, PMID 24457600
RNF2 interacts with HNRNPAB (physical association). coimmunoprecipitation, epithelial cell, prostate gland, PMID 24457600; affinity chromatography technology, PMID 24457600